A drug

Properties:
  Formula: C13H17N3O
  Exact mass: 231.1372
  Mol weight: 231.29

Efficacy:
  Anti-inflammatory

Class:
  Anti-inflammatory
  DG01504  Nonsteroidal anti-inflammatory drug (NSAID)
  DG01947  Anti-inflammatory drug, pyrazolone

Name of this drug: Aminopyrine (JAN)
KEGG drug D00556
Also called: Aminophenazone (INN)

Classification:
  Anatomical Therapeutic Chemical (ATC) classification > N NERVOUS SYSTEM > N02 ANALGESICS > N02B OTHER ANALGESICS AND ANTIPYRETICS > N02BB Pyrazolones > N02BB03 Aminophenazone
  Drug groups > Anti-inflammatory > DG01504  Nonsteroidal anti-inflammatory drug (NSAID) > DG01947  Anti-inflammatory drug, pyrazolone

Comment:
  Pyrazolone derivative
  Same as: C07539
  ATC code: N02BB03

Cross-references:
  CAS: 58-15-1
  PubChem: 7847622
  ChEBI: 160246
  LigandBox: D00556
  J-GLOBAL: J2.331K
